One subsystem of Koduru2022 - Lactobacillus casei subsp. casei ATCC 393 (BioModels MODEL2210190001), a genome-scale metabolic model of Lacticaseibacillus casei: 13 reactions and 14 genes.

reaction | equation | compartment | EC | gene rule | PMID
Diacylglycerol kinase (LPL specific) | ATP + 0.01 dag_LCA -> ADP + H+ + 0.01 pa_LCA | cytoplasm | 2.7.1.107 | COBRAProtein12 or COBRAProtein13 or COBRAProtein14 | -
Phosphatidate phosphatase (LPL specific) | H2O + 0.01 pa_LCA -> 0.01 12dgr_LCA + Phosphate | cytoplasm | 3.1.3.4 | COBRAProtein23 or COBRAProtein22 | -
lysylphosphatidyl-glycerol synthetase | L-Lysine-tRNA (Lys) + 0.01 pg_LCA -> 0.01 lyspg_LCA + tRNA(Lys) | cytoplasm | - | COBRAProtein18 | -
cyclopropane fatty acid synthase (n18:0) | cis Octadec 2 enoyl acyl carrier protein + S-Adenosyl-L-methionine -> S-Adenosyl-L-homocysteine + cyclopropanoyl octadecanoyl-[acyl-carrier protein] + H+ | cytoplasm | 2.1.1.79 | COBRAProtein148 | -
1-Acyl-glycerol-3-phosphate acyltransferase (Lb plantarum specific) | 0.118023 cis Hexadec 2 enoyl acyl carrier protein + 0.360814 cis Octadec 2 enoyl acyl carrier protein + 0.01 agly3p_LCA + 0.223967 cyclopropanoyl octadecanoyl-[acyl-carrier protein] + 0.013148 Tetradecanoyl[acyl-carrier protein] + 0.035216 Octadecanoyl-[acyl-carrier protein] + 0.248832 Hexadecanoyl acyl carrier protein -> acyl carrier protein + 0.01 pa_LCA | cytoplasm | 2.3.1.51 | COBRAProtein7 or COBRAProtein6 | -
glycerol 3-phosphate acyltransferase (Lb plantarum specific) | 0.118023 cis Hexadec 2 enoyl acyl carrier protein + 0.360814 cis Octadec 2 enoyl acyl carrier protein + 0.223967 cyclopropanoyl octadecanoyl-[acyl-carrier protein] + sn-Glycerol 3-phosphate + 0.013148 Tetradecanoyl[acyl-carrier protein] + 0.035216 Octadecanoyl-[acyl-carrier protein] + 0.248832 Hexadecanoyl acyl carrier protein -> acyl carrier protein + 0.01 agly3p_LCA | cytoplasm | 2.3.1.15 | COBRAProtein17 or COBRAProtein16 or COBRAProtein15 | -
Glycerophosphodiester phosphodiesterase (Glycerophosphoethanolamine) | sn-Glycero-3-phosphoethanolamine + H2O -> Ethanolamine + sn-Glycerol 3-phosphate + H+ | cytoplasm | 3.1.4.46 | COBRAProtein328 | -
Phosphatidylglycerol synthase (LPL specific) | cdpmag_LCA + sn-Glycerol 3-phosphate <-> CMP + H+ + lpg_LCA | cytoplasm | 2.7.8.5 | COBRAProtein19 | -
Phosphatidylglycerol synthase (LPL specific) | 0.01 cdpdag_LCA + sn-Glycerol 3-phosphate <-> CMP + H+ + 0.01 pgp_LCA | cytoplasm | 2.7.8.5 | COBRAProtein19 | -
Glycerophosphodiester phosphodiesterase (Glycerophosphoserine) | Glycerophosphoserine + H2O -> sn-Glycerol 3-phosphate + H+ + L-Serine | cytoplasm | 3.1.4.46 | COBRAProtein328 | -
Glycerophosphodiester phosphodiesterase (Glycerophosphoglycerol) | Glycerophosphoglycerol + H2O -> sn-Glycerol 3-phosphate + Glycerol + H+ | cytoplasm | 3.1.4.46 | COBRAProtein328 | -
Glycerophosphodiester phosphodiesterase (Glycerophosphoinositol) | sn-Glycero-3-phospho-1-inositol + H2O -> sn-Glycerol 3-phosphate + H+ + myo-Inositol | cytoplasm | 3.1.4.46 | COBRAProtein328 | -
cyclopropane fatty acid synthase (c19) | S-Adenosyl-L-methionine + Cis-octadec-9-enoyl-[acyl-carrier protein] (n-C18 1) -> S-Adenosyl-L-homocysteine + H+ + stercuACP | cytoplasm | 2.1.1.79 | COBRAProtein148 | -

Genes: COBRAProtein7, COBRAProtein6, COBRAProtein12, COBRAProtein13, COBRAProtein14, COBRAProtein17, COBRAProtein16, COBRAProtein15, COBRAProtein18, COBRAProtein19, COBRAProtein23, COBRAProtein22, COBRAProtein148, COBRAProtein328

Subsystem: Glycerophospholipid Metabolism